NAD salvage pathway II

Organism: Mycoplasma genitalium G37
Source: MgenCyc 16.0

Identifier: NAD_BIOSYNTHESIS_II
Pathway class: Pathway
